Hdac10: innate immunity interactions
Curated in InnateDB. Organism: Mus musculus.

Complex of 291 interactors (physical association; G3bp1 rna, Mug1 rna, Sepsecs rna, Kif24 rna, Rtn3 rna, Tmem210 rna, Bpifb5 rna, Bcas1 rna, Mamld1 rna, 4933411K16Rik rna, Mfge8 rna, Tead3 rna, Cope rna, P4htm rna, Dnttip1 rna, Rab11fip2 rna, Dnajc10 rna, Src rna, Fbxo28 rna, Fstl4 rna, Mrpl15 rna, Zc3h10 rna, Mob3b rna, Mt4 rna, Bdkrb1 rna, Hmox1 rna, 6030452D12Rik rna, Ubr3 rna, Ikbke rna, Ctnna1 rna, Dcaf7 rna, Kndc1 rna, Camk1g rna, Dcaf5 rna, Hira rna, Ranbp2 rna, Kpnb1 rna, Mink1 rna, BC025446 rna, 1700019G17Rik rna, Ddx17 rna, Taar9 rna, Pgf rna, Mapk8ip2 rna, Rps2 rna, Slc25a4 rna, Chid1 rna, Slc25a1 rna, Pycrl rna, Tmprss3 rna, Gm6460 rna, Draxin rna, Tnxb rna, Fus rna, Rangap1 rna, Stk17b rna, Gtpbp6 rna, Fgfr4 rna, Miox rna, 2310061C15Rik rna, Tnrc6c rna, Nlrc5 rna, Epn1 rna, Dlst rna, Neu1 rna, Asb13 rna, Rere rna, Luc7l2 rna, Srsf1 rna, Ccnc rna, Ebf4 rna, Chd4 rna, Mknk2 rna, Hadh rna, Scarf2 rna, 2310036O22Rik rna, Acsf2 rna, Cxcr4 rna, Ddi2 rna, Mtch2 rna, Zfp692 rna, Ifngr2 rna, March6 rna, Rundc3a rna, Snhg3 rna, Kpna2 rna, Sox15 rna, BC005537 rna, Hdac10 rna, Pcsk7 rna, Npm3 rna, Pfkl rna, Gabarap rna, Serpina10 rna, Ddx51 rna, Sdk2 rna, Csnk1g2 rna, Pi4ka rna, Rnf115 rna, Sumo3 rna, Gnpat rna, Masp2 rna, Tbrg4 rna, Vamp2 rna, Sdf2l1 rna, Alg9 rna, Cth rna, Parvg rna, Tssk5 rna, Sh3rf1 rna, Zranb2 rna, Sec24c rna, Recql5 rna, Psmd6 rna, Parl rna, Rsl24d1 rna, Rnf5 rna, Mdn1 rna, Rab4b rna, Rexo1 rna, Thumpd3 rna, Atp13a2 rna, Pou2af1 rna, Timm23 rna, Chd3 rna, Tmbim6 rna, Ifrd2 rna, Srsf5 rna, Gnas rna, Smg5 rna, Hnrnpab rna, Mal rna, Pex19 rna, Srpr rna, Rnf4 rna, Olfr1163 rna, Traf2 rna, Bap1 rna, Aspa rna, Shisa5 rna, Acaca rna, Ddx50 rna, Olfr684 rna, Rbx1 rna, Coq6 rna, Dtnb rna, Eif4g1 rna, Morc2a rna, Opn5 rna, Anapc2 rna, Lrrc33 rna, Rabggtb rna, Pdia6 rna, Tcf3 rna, Glt8d1 rna, Wdr61 rna, Inhbb rna, Adnp2 rna, Ilf3 rna, Ubp1 rna, Ranbp3 rna, R3hdm1 rna, Mcm7 rna, Xrn2 rna, Hiat1 rna, Mcm4 rna, Pa2g4 rna, P2rx4 rna, Dand5 rna, Slc29a1 rna, Elovl1 rna, Ccna2 rna, Rbm38 rna, Dtymk rna, Appbp2 rna, ORF61 rna, Mef2d rna, Mkrn1 rna, Tkt rna, Ddx49 rna, Dgkz rna, Amy1 rna, Nat10 rna, Ankzf1 rna, Cabin1 rna, Ptp4a2 rna, Lactb2 rna, Pml rna, Imp3 rna, Polr2d rna, Bst2 rna, Emd rna, 2010204K13Rik rna, D4Wsu53e rna, Lrrc71 rna, Rcl1 rna, Arhgap23 rna, Ahcy rna, Bhlhe40 rna, Cyb5r1 rna, Bag3 rna, Ivns1abp rna, Lphn1 rna, Ak2 rna, Spcs3 rna, Tug1 rna, Nedd8 rna, B4galt1 rna, Pitpnm2 rna, 2410001C21Rik rna, Actc1 rna, Rasal1 rna, Rnf123 rna, TDPOZ1 rna, 1300001I01Rik rna, Xrcc6bp1 rna, Rer1 rna, Cyb5b rna, Pcnp rna, Stmn1 rna, Nup62 rna, Gna11 rna, Ncapd2 rna, Dpp7 rna, Vipas39 rna, Arfgap1 rna, Cd72 rna, Mll2 rna, Klhdc2 rna, Mll3 rna, Rmnd1 rna, 2810008D09Rik rna, Wdr77 rna, Slc35c2 rna, Tlk2 rna, Pdcd6 rna, Irf3 rna, Rgl2 rna, Rrnad1 rna, Clk1 rna, BC005624 rna, Zcchc17 rna, Fermt3 rna, Dync1li1 rna, Ing4 rna, Ace rna, Mettl22 rna, Tef rna, Dnaja3 rna, Pafah1b3 rna, Pdcd11 rna, Atp2a1 rna, Sall1 rna, Ctsa rna, Atg4d rna, Rbm6 rna, Slc25a12 rna, Psmb7 rna, Dctn2 rna, Ino80 rna, Chtop rna, Fbxl3 rna, Bmi1 rna, Csnk1d rna, Arl1 rna, Clcn4-2 rna, Tuba3a rna, Oxct1 rna, Trim25 rna, Tbc1d23 rna, Pnp rna, Mbtd1 rna, Trim11 rna, Akt3 rna, Kif1c rna, Prpsap1 rna, Smap2 rna, Larp1 rna, Olfr456 rna, Supt4h1 rna, Spata2 rna, Uhrf1bp1l rna, Sae1 rna). rna immunoprecipitation, B cell, spleen, PMID 23553835